MAP3K7: pathway-derived functional interactions
Reactome functional interaction network. Organism: Homo sapiens.

- MAP3K7 acts on [activation, catalysis] MAP2K3, MAP2K4, MAP2K6, MAP2K7, NLK.
- MAP3K7 acts on [activation, same complex, shared input] IRAK2, NOD1, NOD2, RIPK2.
- MAP3K7 acts on [activation] ATF2, CDK4, ERC1, GATA-4, HIPK2, MAP2K1, MAP3K1, MAP4K4, NKX2-5.
- MAP3K7 acts on [catalysis, same complex, shared input] BCL10, CARD11, MALT1, PDPK1.
- MAP3K7 acts on [catalysis] RPS27A, UBA52, UBB, UBC.
- MAP3K7 acts on and is acted on by [activation, catalysis, same complex, same reaction, shared input] TRAF6.
- MAP3K7 acts on and is acted on by [activation, catalysis, same complex, shared input] UBE2N, UBE2V1.
- MAP3K7 acts on and is acted on by [activation, same complex, shared input] IRAK1.
- MAP3K7 acts on and is inhibited (-) by [activation, catalysis, inhibition, same complex, shared input] CHUK, IKBKB, IKBKG.
- MAP3K7 acts on and is inhibited (-) by [activation, inhibition] HEL-S-96.
- MAP3K7 inhibits (-) [inhibition, same complex, same reaction, shared input] TAB2.
- MAP3K7 inhibits (-) and is acted on by [activation, inhibition, same complex, shared input] XIAP.
- MAP3K7 inhibits (-) and is acted on by [activation, inhibition] BMP2, BMP4, BMPR1A, BMPR1B, BMPR2, HJV, RGMA, RGMB.
- MAP3K7 inhibits (-) and is acted on by [catalysis, inhibition, same complex, same reaction, shared input] TAB1.
- MAP3K7 is acted on by [activation, same complex, shared input] CAMK2A.
- MAP3K7 is acted on by [activation, same reaction] MAP4K1.
- MAP3K7 is acted on by [activation] CRK, CRKL, DBNL, EFNB1, EPHB1, EPHB2, GNAI1, GNGT1, GRAP2, IL1A, IL1R1, LAT, LCP2, MYD88, SMAD7, STRAP, TGFBR1, TGFBR2, TLR2, WNT1.
- MAP3K7 is functionally linked, without direction, to [same complex, same reaction] SMAD6, TAB3.
- MAP3K7 is functionally linked, without direction, to [same complex, shared input] ALPK1, BIRC2, BIRC3, CD14, LY96, MAP3K3, PRKCQ, RBCK1, RIPK1, RNF31, SHARPIN, TICAM1, TICAM2, TIFA, TLR3, TLR4, TNF, TNFRSF1A, TRADD, TRAF2.
- MAP3K7 is functionally linked, without direction, to [same reaction] AKT1, DAPP1, RAC1.
- MAP3K7 is inhibited by (-) [inhibition, same complex] USP18.
- MAP3K7 is inhibited by (-) [inhibition] CYLD, MAPK11, MAPK14, TNFAIP3.